Acrylate (cpd00400) in ModelSEED biochemistry

formula C3H3O2, charge -1, mass 71.0; SMILES C=CC(=O)[O-]; InChIKey NIXOWILDQLNWCW-UHFFFAOYSA-M

Synonyms: 2-Propenoic acid; 2-propenoate; 2-propenoic acid, ion(1-); Acrylic acid; Propenoate; Vinylformic acid; acrylic acid; prop-2-enoate

KEGG C00511; MetaCyc ACRYLATE; ChEBI 37080; BiGG acryl

Formed in:
- DMSP => H+ + Acrylate + Methyl sulfide (rxn01876, EC 4.4.1.3)
- 2 H2O + Vinyl cyanide => NH3 + Acrylate (rxn03659, EC 3.5.5.7)
- H2O + 2-Hydroxy-6-oxoocta-2,4,7-trienoate => H+ + Acrylate + Oxopent-4-enoate (rxn03663, EC 3.7.1.9)
- H2O + Acrylamide => NH3 + Acrylate (rxn03839, EC 3.5.1.4)
- H2O + Acrylyl-CoA => CoA + H+ + Acrylate (rxn21285)
- DMSeP <=> H+ + Acrylate + Dimethyl selenide (rxn23161, EC 4.-.-.-)
- Vinyl cyanide => NH3 + Acrylate (rxn30758)
- Acrylate [inside] <=> Acrylate [outside] (rxn32437)
- H2O + O2 + Propenal => H2O2 + H+ + Acrylate (rxn54586)
- H2O + NAD + Propenal => NADH + 2 H+ + Acrylate (rxn56658)
Consumed in:
- Acetyl-CoA + Acrylate <=> Acetate + Acrylyl-CoA (rxn03799, EC 2.8.3.12)
- ATP + CoA + Acrylate <=> PPi + AMP + Acrylyl-CoA (rxn57192)